Organism: Homo sapiens

Regulation collected from pathway and interaction resources:
[this gene product] ([this gene product]) inhibits [this gene product] [BioGRID, HINT, HPRD, Lit-BM-17, SIGNOR; PMID 12121644, 11807090, 11912157, 18172500, 20880844, 17442268]
ATM (Serine-protein kinase ATM) acts on [this gene product] [SPIKE; PMID 17525332]
AURKA (Aurora kinase A) acts on [this gene product] [HPRD, PhosphoPoint; PMID 15793587]
BIRC6+RPS27A complex activates [this gene product] [SIGNOR; PMID 34199813]
BIRC6+UBA52 complex activates [this gene product] [SIGNOR; PMID 34199813]
BIRC6+UBB complex activates [this gene product] [SIGNOR; PMID 34199813]
BIRC6+UBC complex activates [this gene product] [SIGNOR; PMID 34199813]
BRD4 (Bromodomain-containing protein 4) acts on [this gene product] [HPRD, PhosphoPoint, SPIKE; PMID 16169070]
RPS27A+UBE2A complex activates [this gene product] [SIGNOR; PMID 34199813]
RPS27A+UBE2B complex activates [this gene product] [SIGNOR; PMID 34199813]
RPS27A+UBE2C complex activates [this gene product] [SIGNOR; PMID 34199813]
RPS27A+UBE2D1 complex activates [this gene product] [SIGNOR; PMID 34199813]
RPS27A+UBE2D2 complex activates [this gene product] [SIGNOR; PMID 34199813]
RPS27A+UBE2D3 complex activates [this gene product] [SIGNOR; PMID 34199813]
RPS27A+UBE2D4 complex activates [this gene product] [SIGNOR; PMID 34199813]
RPS27A+UBE2E1 complex activates [this gene product] [SIGNOR; PMID 34199813]
RPS27A+UBE2E2 complex activates [this gene product] [SIGNOR; PMID 34199813]
RPS27A+UBE2E3 complex activates [this gene product] [SIGNOR; PMID 34199813]
RPS27A+UBE2G1 complex activates [this gene product] [SIGNOR; PMID 34199813]
RPS27A+UBE2G2 complex activates [this gene product] [SIGNOR; PMID 34199813]
RPS27A+UBE2H complex activates [this gene product] [SIGNOR; PMID 34199813]
RPS27A+UBE2I complex activates [this gene product] [SIGNOR; PMID 34199813]
RPS27A+UBE2J1 complex activates [this gene product] [SIGNOR; PMID 34199813]
RPS27A+UBE2J2 complex activates [this gene product] [SIGNOR; PMID 34199813]
RPS27A+UBE2K complex activates [this gene product] [SIGNOR; PMID 34199813]
RPS27A+UBE2L3 complex activates [this gene product] [SIGNOR; PMID 34199813]
RPS27A+UBE2L5 complex activates [this gene product] [SIGNOR; PMID 34199813]
RPS27A+UBE2L6 complex activates [this gene product] [SIGNOR; PMID 34199813]
RPS27A+UBE2M complex activates [this gene product] [SIGNOR; PMID 34199813]
RPS27A+UBE2N complex activates [this gene product] [SIGNOR; PMID 34199813]
RPS27A+UBE2NL complex activates [this gene product] [SIGNOR; PMID 34199813]
RPS27A+UBE2Q1 complex activates [this gene product] [SIGNOR; PMID 34199813]
RPS27A+UBE2Q2 complex activates [this gene product] [SIGNOR; PMID 34199813]
RPS27A+UBE2R2 complex activates [this gene product] [SIGNOR; PMID 34199813]
RPS27A+UBE2S complex activates [this gene product] [SIGNOR; PMID 34199813]
RPS27A+UBE2T complex activates [this gene product] [SIGNOR; PMID 34199813]
RPS27A+UBE2U complex activates [this gene product] [SIGNOR; PMID 34199813]
RPS27A+UBE2V1 complex activates [this gene product] [SIGNOR; PMID 34199813]
RPS27A+UBE2V2 complex activates [this gene product] [SIGNOR; PMID 34199813]
RPS27A+UBE2W complex activates [this gene product] [SIGNOR; PMID 34199813]
RPS27A+UBE2Z complex activates [this gene product] [SIGNOR; PMID 34199813]
UBA52+UBE2A complex activates [this gene product] [SIGNOR; PMID 34199813]
UBA52+UBE2B complex activates [this gene product] [SIGNOR; PMID 34199813]
UBA52+UBE2C complex activates [this gene product] [SIGNOR; PMID 34199813]
UBA52+UBE2D1 complex activates [this gene product] [SIGNOR; PMID 34199813]
UBA52+UBE2D2 complex activates [this gene product] [SIGNOR; PMID 34199813]
UBA52+UBE2D3 complex activates [this gene product] [SIGNOR; PMID 34199813]
UBA52+UBE2D4 complex activates [this gene product] [SIGNOR; PMID 34199813]
UBA52+UBE2E1 complex activates [this gene product] [SIGNOR; PMID 34199813]
UBA52+UBE2E2 complex activates [this gene product] [SIGNOR; PMID 34199813]
UBA52+UBE2E3 complex activates [this gene product] [SIGNOR; PMID 34199813]
UBA52+UBE2G1 complex activates [this gene product] [SIGNOR; PMID 34199813]
UBA52+UBE2G2 complex activates [this gene product] [SIGNOR; PMID 34199813]
UBA52+UBE2H complex activates [this gene product] [SIGNOR; PMID 34199813]
UBA52+UBE2I complex activates [this gene product] [SIGNOR; PMID 34199813]
UBA52+UBE2J1 complex activates [this gene product] [SIGNOR; PMID 34199813]
UBA52+UBE2J2 complex activates [this gene product] [SIGNOR; PMID 34199813]
UBA52+UBE2K complex activates [this gene product] [SIGNOR; PMID 34199813]
UBA52+UBE2L3 complex activates [this gene product] [SIGNOR; PMID 34199813]
UBA52+UBE2L5 complex activates [this gene product] [SIGNOR; PMID 34199813]
UBA52+UBE2L6 complex activates [this gene product] [SIGNOR; PMID 34199813]
UBA52+UBE2M complex activates [this gene product] [SIGNOR; PMID 34199813]
UBA52+UBE2N complex activates [this gene product] [SIGNOR; PMID 34199813]
UBA52+UBE2NL complex activates [this gene product] [SIGNOR; PMID 34199813]
UBA52+UBE2Q1 complex activates [this gene product] [SIGNOR; PMID 34199813]
UBA52+UBE2Q2 complex activates [this gene product] [SIGNOR; PMID 34199813]
UBA52+UBE2R2 complex activates [this gene product] [SIGNOR; PMID 34199813]
UBA52+UBE2S complex activates [this gene product] [SIGNOR; PMID 34199813]
UBA52+UBE2T complex activates [this gene product] [SIGNOR; PMID 34199813]
UBA52+UBE2U complex activates [this gene product] [SIGNOR; PMID 34199813]
UBA52+UBE2V1 complex activates [this gene product] [SIGNOR; PMID 34199813]
UBA52+UBE2V2 complex activates [this gene product] [SIGNOR; PMID 34199813]
UBA52+UBE2W complex activates [this gene product] [SIGNOR; PMID 34199813]
UBA52+UBE2Z complex activates [this gene product] [SIGNOR; PMID 34199813]
UBB+UBE2A complex activates [this gene product] [SIGNOR; PMID 34199813]
UBB+UBE2B complex activates [this gene product] [SIGNOR; PMID 34199813]
UBB+UBE2C complex activates [this gene product] [SIGNOR; PMID 34199813]
UBB+UBE2D1 complex activates [this gene product] [SIGNOR; PMID 34199813]
UBB+UBE2D2 complex activates [this gene product] [SIGNOR; PMID 34199813]
UBB+UBE2D3 complex activates [this gene product] [SIGNOR; PMID 34199813]
UBB+UBE2D4 complex activates [this gene product] [SIGNOR; PMID 34199813]
UBB+UBE2E1 complex activates [this gene product] [SIGNOR; PMID 34199813]
UBB+UBE2E2 complex activates [this gene product] [SIGNOR; PMID 34199813]
UBB+UBE2E3 complex activates [this gene product] [SIGNOR; PMID 34199813]
UBB+UBE2G1 complex activates [this gene product] [SIGNOR; PMID 34199813]
UBB+UBE2G2 complex activates [this gene product] [SIGNOR; PMID 34199813]
UBB+UBE2H complex activates [this gene product] [SIGNOR; PMID 34199813]
UBB+UBE2I complex activates [this gene product] [SIGNOR; PMID 34199813]
UBB+UBE2J1 complex activates [this gene product] [SIGNOR; PMID 34199813]
UBB+UBE2J2 complex activates [this gene product] [SIGNOR; PMID 34199813]
UBB+UBE2K complex activates [this gene product] [SIGNOR; PMID 34199813]
UBB+UBE2L3 complex activates [this gene product] [SIGNOR; PMID 34199813]
UBB+UBE2L5 complex activates [this gene product] [SIGNOR; PMID 34199813]
UBB+UBE2L6 complex activates [this gene product] [SIGNOR; PMID 34199813]
UBB+UBE2M complex activates [this gene product] [SIGNOR; PMID 34199813]
UBB+UBE2N complex activates [this gene product] [SIGNOR; PMID 34199813]
UBB+UBE2NL complex activates [this gene product] [SIGNOR; PMID 34199813]
UBB+UBE2Q1 complex activates [this gene product] [SIGNOR; PMID 34199813]
UBB+UBE2Q2 complex activates [this gene product] [SIGNOR; PMID 34199813]
UBB+UBE2R2 complex activates [this gene product] [SIGNOR; PMID 34199813]
UBB+UBE2S complex activates [this gene product] [SIGNOR; PMID 34199813]
UBB+UBE2T complex activates [this gene product] [SIGNOR; PMID 34199813]
UBB+UBE2U complex activates [this gene product] [SIGNOR; PMID 34199813]
UBB+UBE2V1 complex activates [this gene product] [SIGNOR; PMID 34199813]
UBB+UBE2V2 complex activates [this gene product] [SIGNOR; PMID 34199813]
UBB+UBE2W complex activates [this gene product] [SIGNOR; PMID 34199813]
UBB+UBE2Z complex activates [this gene product] [SIGNOR; PMID 34199813]
UBC+UBE2A complex activates [this gene product] [SIGNOR; PMID 34199813]
UBC+UBE2B complex activates [this gene product] [SIGNOR; PMID 34199813]
UBC+UBE2C complex activates [this gene product] [SIGNOR; PMID 34199813]
UBC+UBE2D1 complex activates [this gene product] [SIGNOR; PMID 34199813]
UBC+UBE2D2 complex activates [this gene product] [SIGNOR; PMID 34199813]
UBC+UBE2D3 complex activates [this gene product] [SIGNOR; PMID 34199813]
UBC+UBE2D4 complex activates [this gene product] [SIGNOR; PMID 34199813]
UBC+UBE2E1 complex activates [this gene product] [SIGNOR; PMID 34199813]
UBC+UBE2E2 complex activates [this gene product] [SIGNOR; PMID 34199813]
UBC+UBE2E3 complex activates [this gene product] [SIGNOR; PMID 34199813]
UBC+UBE2G1 complex activates [this gene product] [SIGNOR; PMID 34199813]
UBC+UBE2G2 complex activates [this gene product] [SIGNOR; PMID 34199813]
UBC+UBE2H complex activates [this gene product] [SIGNOR; PMID 34199813]
UBC+UBE2I complex activates [this gene product] [SIGNOR; PMID 34199813]
UBC+UBE2J1 complex activates [this gene product] [SIGNOR; PMID 34199813]
UBC+UBE2J2 complex activates [this gene product] [SIGNOR; PMID 34199813]
UBC+UBE2K complex activates [this gene product] [SIGNOR; PMID 34199813]
UBC+UBE2L3 complex activates [this gene product] [SIGNOR; PMID 34199813]
UBC+UBE2L5 complex activates [this gene product] [SIGNOR; PMID 34199813]
UBC+UBE2L6 complex activates [this gene product] [SIGNOR; PMID 34199813]
UBC+UBE2M complex activates [this gene product] [SIGNOR; PMID 34199813]
UBC+UBE2N complex activates [this gene product] [SIGNOR; PMID 34199813]
UBC+UBE2NL complex activates [this gene product] [SIGNOR; PMID 34199813]
UBC+UBE2Q1 complex activates [this gene product] [SIGNOR; PMID 34199813]
UBC+UBE2Q2 complex activates [this gene product] [SIGNOR; PMID 34199813]
UBC+UBE2R2 complex activates [this gene product] [SIGNOR; PMID 34199813]
UBC+UBE2S complex activates [this gene product] [SIGNOR; PMID 34199813]
UBC+UBE2T complex activates [this gene product] [SIGNOR; PMID 34199813]
UBC+UBE2U complex activates [this gene product] [SIGNOR; PMID 34199813]
UBC+UBE2V1 complex activates [this gene product] [SIGNOR; PMID 34199813]
UBC+UBE2V2 complex activates [this gene product] [SIGNOR; PMID 34199813]
UBC+UBE2W complex activates [this gene product] [SIGNOR; PMID 34199813]
UBC+UBE2Z complex activates [this gene product] [SIGNOR; PMID 34199813]
USP7 (Ubiquitin C-terminal hydrolase 7) activates [this gene product] [BioGRID, SIGNOR; PMID 17442268]
Signalling regulators without a cited paper, each activates [this gene product]: AKT1 [Wang]
STAT6 (Signal transducer and activator of transcription 6) regulates transcription of [this gene product] [PAZAR; PMID 21828071]
hsa-miR-26b-5p targets the mRNA of [this gene product] [miRecords; PMID 20831567]
Binding partners, no direction known: EEF1G [HPRD, SPIKE; PMID 16169070]; GABBR1 [HPRD, SPIKE; PMID 16169070]; ITGAE [HPRD, SPIKE; PMID 16169070]; UBE2D1 [HINT, HuRI, Lit-BM-17, SPIKE; PMID 11807090, 20388495, 22285184, 19549727]; UBE2D2 [HINT, HuRI, Lit-BM-17, SPIKE; PMID 11807090, 11912157, 19182791, 29643511, 19549727]; UBE2D3 [HINT, Lit-BM-17, SPIKE; PMID 11912157, 23268447, 19549727]; UBE2E3 [HuRI, SPIKE; PMID 19549727]; UBE2N [HINT, Lit-BM-17; PMID 23268447, 19549727]; WDR47 [HPRD, SPIKE; PMID 16169070]

Intercellular roles and location: intracellular

Target: CHFR
Identifier: Q96EP1
Protein name: E3 ubiquitin-protein ligase CHFR